Left side:
- all-trans-retinol: CHEBI:17336; formula C20H30O, charge 0; SMILES CC1=C(/C=C/C(C)=C/C=C/C(C)=C/CO)C(C)(C)CCC1
Right side:
- 9-cis-retinol: CHEBI:78272; formula C20H30O, charge 0; SMILES CC1=C(/C=C/C(C)=C\C=C\C(C)=C\CO)C(C)(C)CCC1
Reaction SMILES (left to right): CC1=C(/C=C/C(C)=C/C=C/C(C)=C/CO)C(C)(C)CCC1>>CC1=C(/C=C/C(C)=C\C=C\C(C)=C\CO)C(C)(C)CCC1
Status: approved, chemically balanced.

Enzymes curated in Swiss-Prot (8 proteins, 8 organisms):
- Gallus gallus (Chicken): DEGS1, Sphingolipid delta(4)-desaturase DES1 (Q5F3C1; physiological direction left-to-right; experimental; PMID:23143414)
- Alexandromys fortis (Reed vole) (Microtus fortis): DEGS1, Sphingolipid delta(4)-desaturase DES1 (Q6UQ04; physiological direction left-to-right; by similarity)
- Bos taurus (Bovine): DEGS1, Sphingolipid delta(4)-desaturase DES1 (Q3ZBY7; physiological direction left-to-right; by similarity)
- Homo sapiens (Human): DEGS1, Sphingolipid delta(4)-desaturase DES1 (O15121; physiological direction left-to-right; by similarity)
- Mus musculus (Mouse): Degs1, Sphingolipid delta(4)-desaturase DES1 (O09005; physiological direction left-to-right; by similarity)
- Pongo abelii (Sumatran orangutan) (Pongo pygmaeus abelii): DEGS1, Sphingolipid delta(4)-desaturase DES1 (Q5RE51; physiological direction left-to-right; by similarity)
- Rattus norvegicus (Rat): Degs1, Sphingolipid delta(4)-desaturase DES1 (Q5XIF5; physiological direction left-to-right; by similarity)
- Xenopus tropicalis (Western clawed frog) (Silurana tropicalis): degs1, Sphingolipid delta(4)-desaturase DES1 (Q68FB8; physiological direction left-to-right; by similarity)

Literature: PMID:23143414

These participants make up RHEA:55348: all-trans-retinol = 9-cis-retinol
